Equation: an aldehyde + NADP(+) + H2O = a carboxylate + NADPH + 2 H(+)
Left side:
- an aldehyde [aldehyde]: CHEBI:17478; formula CHOR, charge 0; SMILES *C=O
- NADP(+) [NADP(3−)]: CHEBI:58349; formula C21H25N7O17P3, charge -3; SMILES NC(=O)c1ccc[n+]([C@@H]2O[C@H](COP(=O)([O-])OP(=O)([O-])OC[C@H]3O[C@@H](n4cnc5c(N)ncnc54)[C@H](OP(=O)([O-])[O-])[C@@H]3O)[C@@H](O)[C@H]2O)c1
- H2O [water]: CHEBI:15377; formula H2O, charge 0; SMILES O
Right side:
- a carboxylate [carboxylic acid anion]: CHEBI:29067; formula CO2R, charge -1; SMILES [1*]C(=O)[O-]
- NADPH [NADPH(4−)]: CHEBI:57783; formula C21H26N7O17P3, charge -4; SMILES NC(=O)C1=CN([C@@H]2O[C@H](COP(=O)([O-])OP(=O)([O-])OC[C@H]3O[C@@H](n4cnc5c(N)ncnc54)[C@H](OP(=O)([O-])[O-])[C@@H]3O)[C@@H](O)[C@H]2O)C=CC1
- 2 x H(+) [hydron]: CHEBI:15378; formula H, charge 1; SMILES [H+]
Reaction SMILES (left to right): *C([H])=O.NC(=O)C1=CC=C[N+]([C@@H]2O[C@H](COP(=O)([O-])OP(=O)([O-])OC[C@H]3O[C@@H](N4C=NC5=C4N=CN=C5N)[C@H](OP(=O)([O-])[O-])[C@@H]3O)[C@@H](O)[C@H]2O)=C1.[H]O[H]>>[1*]C(=O)[O-].NC(=O)C1=CN([C@@H]2O[C@H](COP(=O)([O-])OP(=O)([O-])OC[C@H]3O[C@@H](N4C=NC5=C4N=CN=C5N)[C@H](OP(=O)([O-])[O-])[C@@H]3O)[C@@H](O)[C@H]2O)C=CC1.[H+].[H+]
Status: approved, chemically balanced.
Specific form of: an aldehyde + A + H2O = a carboxylate + AH2 + H(+) (RHEA:56856)
General form of 30 reaction(s):
- 2,5-dioxopentanoate + NADP(+) + H2O = 2-oxoglutarate + NADPH + 2 H(+) (RHEA:11296)
- (S)-2-amino-6-oxohexanoate + NADP(+) + H2O = L-2-aminoadipate + NADPH + 2 H(+) (RHEA:12304)
- succinate semialdehyde + NADP(+) + H2O = succinate + NADPH + 2 H(+) (RHEA:13213)
- 6-oxohexanoate + NADP(+) + H2O = hexanedioate + NADPH + 2 H(+) (RHEA:13397)
- D-glyceraldehyde 3-phosphate + NADP(+) + H2O = (2R)-3-phosphoglycerate + NADPH + 2 H(+) (RHEA:14669)
- 2-oxoaldehyde + NADP(+) + H2O = a 2-oxocarboxylate + NADPH + 2 H(+) (RHEA:18129)
- 3-oxopropanoate + NADP(+) + H2O = malonate + NADPH + 2 H(+) (RHEA:20041)
- benzaldehyde + NADP(+) + H2O = benzoate + NADPH + 2 H(+) (RHEA:21660)
- (E)-coniferaldehyde + NADP(+) + H2O = (E)-ferulate + NADPH + 2 H(+) (RHEA:23964)
- acetaldehyde + NADP(+) + H2O = acetate + NADPH + 2 H(+) (RHEA:25298)
- 4-(gamma-L-glutamylamino)butanal + NADP(+) + H2O = 4-(gamma-L-glutamylamino)butanoate + NADPH + 2 H(+) (RHEA:28410)
- 4-aminobutanal + NADP(+) + H2O = 4-aminobutanoate + NADPH + 2 H(+) (RHEA:30803)
- 4-oxo-4-(pyridin-3-yl)butanal + NADP(+) + H2O = 4-oxo-4-(pyridin-3-yl)butanoate + NADPH + 2 H(+) (RHEA:34215)
- D-glyceraldehyde + NADP(+) + H2O = (R)-glycerate + NADPH + 2 H(+) (RHEA:40163)
- (2S)-3-sulfolactaldehyde + NADP(+) + H2O = (2S)-3-sulfolactate + NADPH + 2 H(+) (RHEA:47928)
- 5-oxopentanoate + NADP(+) + H2O = glutarate + NADPH + 2 H(+) (RHEA:57832)
- (+)-artemisinic aldehyde + NADP(+) + H2O = (+)-artemisinate + NADPH + 2 H(+) (RHEA:60680)
- (11R)-dihydroartemisinic aldehyde + NADP(+) + H2O = (11R)-dihydroartemisinate + NADPH + 2 H(+) (RHEA:60684)
- (1R,3R)-chrysanthemal + NADP(+) + H2O = (1R,3R)-chrysanthemate + NADPH + 2 H(+) (RHEA:60716)
- citral + NADP(+) + H2O = 3,7-dimethylocta-2,6-dienoate + NADPH + 2 H(+) (RHEA:60728)
- perillyl aldehyde + NADP(+) + H2O = perillate + NADPH + 2 H(+) (RHEA:60732)
- (2E,6E)-farnesal + NADP(+) + H2O = (2E,6E)-farnesoate + NADPH + 2 H(+) (RHEA:60736)
- (S)-(-)-citronellal + NADP(+) + H2O = (S)-(-)-citronellate + NADPH + 2 H(+) (RHEA:60740)
- chloroacetaldehyde + NADP(+) + H2O = chloroacetate + NADPH + 2 H(+) (RHEA:62248)
- L-glutamate 5-semialdehyde + NADP(+) + H2O = L-glutamate + NADPH + 2 H(+) (RHEA:68412)
- vanillin + NADP(+) + H2O = vanillate + NADPH + 2 H(+) (RHEA:72535)
- 3,4-dihydroxybenzaldehyde + NADP(+) + H2O = 3,4-dihydroxybenzoate + NADPH + 2 H(+) (RHEA:72539)
- furfural + NADP(+) + H2O = 2-furoate + NADPH + 2 H(+) (RHEA:76671)
- a fatty aldehyde + NADP(+) + H2O = a fatty acid + NADPH + 2 H(+) (RHEA:80823)
- (3R)-3-hydroxy-4-oxobutanoate + NADP(+) + H2O = (R)-malate + NADPH + 2 H(+) (RHEA:81423)

Enzymes curated in Swiss-Prot (19 proteins, 13 organisms):
- Escherichia coli (strain K12): aldB (P37685; experimental; PMID:15659684)
- Homo sapiens (Human): ALDH3A1 (P30838; physiological direction left-to-right; experimental; PMID:12943535, PMID:1737758, PMID:22021038); ALDH3B1 (P43353; physiological direction left-to-right; experimental; PMID:17382292)
- Paenarthrobacter nicotinovorans (Arthrobacter nicotinovorans): aldh (Q8GAK7; experimental; PMID:23063486)
- Rattus norvegicus (Rat): Aldh3a1 (P11883; physiological direction left-to-right; experimental; PMID:2831537); Aldh3b1 (Q5XI42; physiological direction left-to-right; by similarity)
- Saccharomyces cerevisiae (strain ATCC 204508 / S288c) (Baker's yeast): ALD5 (P40047; physiological direction left-to-right; experimental; PMID:9473035); ALD4 (P46367; physiological direction left-to-right; experimental; PMID:9473035); ALD6 (P54115; physiological direction left-to-right; experimental; PMID:9473035)
- Tanacetum cinerariifolium (Dalmatian daisy) (Chrysanthemum cinerariifolium): ALDH1 (A0A2I7G3B0; physiological direction left-to-right; experimental; PMID:29122986)
- Bos taurus (Bovine): ALDH3A1 (P30907; physiological direction left-to-right; by similarity); ALDH3B1 (Q1JPA0; physiological direction left-to-right; by similarity)
- Canis lupus familiaris (Dog) (Canis familiaris): ALDH3A1 (A3RF36; physiological direction left-to-right; by similarity)
- Dictyostelium discoideum (Social amoeba): comG (Q54DG1)
- Geobacillus stearothermophilus (Bacillus stearothermophilus): aldHT (P42329)
- Mus musculus (Mouse): Aldh3a1 (P47739; physiological direction left-to-right; by similarity); Aldh3b1 (Q80VQ0; physiological direction left-to-right; by similarity)
- Saccharomyces cerevisiae (strain YJM789) (Baker's yeast): ALD5 (A6ZR27)
- Vibrio harveyi (Beneckea harveyi): aldH (Q56694)

Literature: PMID:1737758, PMID:22021038, PMID:23063486, PMID:9473035, PMID:25286108, PMID:2831537

Enzyme classification: EC 1.2.1.4, aldehyde dehydrogenase (NADP(+)); EC 1.2.1.5, aldehyde dehydrogenase [NAD(P)(+)]
Gene Ontology function: GO:0033721 aldehyde dehydrogenase (NADP+) activity
Cross-references: MetaCyc ALDEHYDE-DEHYDROGENASE-NADORNOP%252b-RXN; KEGG R00634
Rhea entry RHEA:11888.
